# Thiamine
Organism: Homo sapiens

Receptors in cell-cell communication lists:
1. SLC19A1 (Reduced folate transporter): listed by MEBOCOST; metabolite transporter; PMID 28284395, 32498429
2. SLC19A2 (Thiamine transporter 1): listed by MEBOCOST; metabolite transporter; PMID 28284395, 32498429
3. SLC19A3 (Thiamine transporter 2): listed by MEBOCOST; metabolite transporter; PMID 28284395